Tmem135 (MGI:MGI:1920009)
GO-CAM causal activity model. Organism: Mus musculus.

Annotated activities:
- Tmem135 has no recorded molecular function [GO_REF:0000015]
- Tmem135 acts causally upstream of or within positive regulation of gene expression [PMID 21151927]
- Tmem135 acts causally upstream of or within response to cold [PMID 21151927]
- Tmem135 acts causally upstream of or within determination of adult lifespan [PMID 21151927]
- Tmem135 acts causally upstream of or within mitochondrion organization [PMID 33064130]
- Tmem135 acts causally upstream of or within retinal pigment epithelium development [PMID 33064130]
- Tmem135 acts causally upstream of or within regulation of oxidative phosphorylation (occurs in mitochondrion) [PMID 33064130]
- Tmem135 acts causally upstream of or within positive regulation of lipid storage [PMID 21151927]
- Tmem135 acts causally upstream of or within response to food [PMID 21151927]
- Tmem135 acts causally upstream of or within positive regulation of mitochondrial membrane potential [PMID 21151927]
Other statements:
- Tmem135 (located in cytoplasm) [PMID 21151927]
- Tmem135 (located in lipid droplet) [PMID 21151927]
- Tmem135 (located in mitochondrion) [PMID 21151927]